Operon: yncE
Species: Escherichia coli K-12 MG1655
Database: RegulonDB 14.5
Location: 1523307-1524368, forward strand
Promoter sequences: the transcription start is the capital letter

Genes in order:
1. yncE (b1452): PQQ-like domain-containing protein YncE

Transcription units:
- yncE, from promoter yncEp, start -80 from yncE, sequence gtagtcgtaacggcaagaaatgctccacatttgagaaaataatgattaccattcccatttAtaacaagagcgtaacgatga; activated by MarA. Weak evidence.
